NEK8 (NIMA (never in mitosis gene a)- related kinase 8)
Signalling relations curated in SPIKE. Organism: Homo sapiens.

- Interacts with: SLK [PMID 17474147]; MTTP [PMID 17474147]; ABL1 [PMID 17474147]; FYN [PMID 17474147]; GRB2 [PMID 17474147]; NCK1 [PMID 17474147]; GABARAPL2 (IP) [PMID 17353931]